Disease: obesity, hyperphagic
Species: Homo sapiens
Database: PhosphoSitePlus disease-associated sites

Proteins with increased modification (2):
- H2BC3 (H2B clustered histone 3): S36-p increased; PMID 27151441
- H3C1 (H3 clustered histone 1): K27-m3 increased; PMID 27151441

Proteins with decreased modification (1):
- LIPE (lipase E, hormone sensitive type): S853-p decreased; S950-p decreased; S855-p decreased; PMID 18398140

Proteins with other changes (3):
- IRS2 (insulin receptor substrate 2): S391-p ; PMID 26657864
- NTRK2 (neurotrophic receptor tyrosine kinase 2): Y706-p mutation of site (hyperphagic, early-onset obesity); PMID 15494731
- SMAD4 (SMAD family member 4): T277-p ; PMID 28115363
